Lipopolysaccharide biosynthesis in Salmonella choleraesuis (strain SC-B67)

Class: Bacterial outer membrane biogenesis

Member: Bifunctional polymyxin resistance protein ArnA, gene arnA (SCH_2300.1), UniProt P0C0R6, EC 2.1.2.13, 1.1.1.305
  UDP-alpha-D-glucuronate + NAD(+) = UDP-beta-L-threo-pentopyranos-4-ulose + CO2 + NADH [RHEA:24702]
  UDP-4-amino-4-deoxy-beta-L-arabinose + (6R)-10-formyltetrahydrofolate = UDP-4-deoxy-4-formamido-beta-L-arabinose + (6S)-5,6,7,8-tetrahydrofolate + H(+) [RHEA:24706]
  Function: Bifunctional enzyme that catalyzes the oxidative decarboxylation of UDP-glucuronic acid (UDP-GlcUA) to UDP-4-keto-arabinose (UDP-Ara4O) and the addition of a formyl group to UDP-4-amino-4-deoxy-L-arabinose (UDP-L-Ara4N) to form UDP-L-4-formamido-arabinose (UDP-L-Ara4FN). The modified arabinose is attached to lipid A and is required for resistance to polymyxin and cationic antimicrobial peptides.
  Evidence for the pathway: by sequence model
Member: UDP-4-amino-4-deoxy-L-arabinose--oxoglutarate aminotransferase, gene arnB (SCH_2299), UniProt Q57M57, EC 2.6.1.87
  UDP-4-amino-4-deoxy-beta-L-arabinose + 2-oxoglutarate = UDP-beta-L-threo-pentopyranos-4-ulose + L-glutamate [RHEA:24710]
  Cofactors: pyridoxal 5'-phosphate
  Function: Catalyzes the conversion of UDP-4-keto-arabinose (UDP-Ara4O) to UDP-4-amino-4-deoxy-L-arabinose (UDP-L-Ara4N). The modified arabinose is attached to lipid A and is required for resistance to polymyxin and cationic antimicrobial peptides.
  Evidence for the pathway: by sequence model
Member: Undecaprenyl-phosphate 4-deoxy-4-formamido-L-arabinose transferase, gene arnC (SCH_2300), UniProt Q57M56, EC 2.4.2.53
  UDP-4-deoxy-4-formamido-beta-L-arabinose + di-trans,octa-cis-undecaprenyl phosphate = 4-deoxy-4-formamido-alpha-L-arabinopyranosyl di-trans,octa-cis-undecaprenyl phosphate + UDP [RHEA:27722]
  Location: Cell inner membrane; Multi-pass membrane protein
  Function: Catalyzes the transfer of 4-deoxy-4-formamido-L-arabinose from UDP to undecaprenyl phosphate. The modified arabinose is attached to lipid A and is required for resistance to polymyxin and cationic antimicrobial peptides.
  Evidence for the pathway: by sequence model
Member: Probable 4-deoxy-4-formamido-L-arabinose-phosphoundecaprenol deformylase ArnD, gene arnD (SCH_2301), UniProt Q57M55, EC 3.5.1.n3
  4-deoxy-4-formamido-alpha-L-arabinopyranosyl di-trans,octa-cis-undecaprenyl phosphate + H2O = 4-amino-4-deoxy-alpha-L-arabinopyranosyl di-trans,octa-cis-undecaprenyl phosphate + formate [RHEA:27734]
  Evidence for the pathway: by sequence model
Member: Probable 4-amino-4-deoxy-L-arabinose-phosphoundecaprenol flippase subunit ArnE, gene arnE (SCH_2303), UniProt Q57M53
  Location: Cell inner membrane; Multi-pass membrane protein
  Function: Translocates 4-amino-4-deoxy-L-arabinose-phosphoundecaprenol (alpha-L-Ara4N-phosphoundecaprenol) from the cytoplasmic to the periplasmic side of the inner membrane.
  Evidence for the pathway: by sequence model
Member: Probable 4-amino-4-deoxy-L-arabinose-phosphoundecaprenol flippase subunit ArnF, gene arnF (SCH_2304), UniProt Q57M52
  Location: Cell inner membrane; Multi-pass membrane protein
  Function: Translocates 4-amino-4-deoxy-L-arabinose-phosphoundecaprenol (alpha-L-Ara4N-phosphoundecaprenol) from the cytoplasmic to the periplasmic side of the inner membrane.
  Evidence for the pathway: by sequence model
Member: 2-dehydro-3-deoxyphosphooctonate aldolase, gene kdsA (SCH_1766), UniProt Q57NN9, EC 2.5.1.55
  D-arabinose 5-phosphate + phosphoenolpyruvate + H2O = 3-deoxy-alpha-D-manno-2-octulosonate-8-phosphate + phosphate [RHEA:14053]
  Location: Cytoplasm
  Evidence for the pathway: by sequence model
Member: 3-deoxy-manno-octulosonate cytidylyltransferase, gene kdsB (SCH_0945), UniProt Q57R10, EC 2.7.7.38
  3-deoxy-alpha-D-manno-oct-2-ulosonate + CTP = CMP-3-deoxy-beta-D-manno-octulosonate + diphosphate [RHEA:23448]
  Location: Cytoplasm
  Function: Activates KDO (a required 8-carbon sugar) for incorporation into bacterial lipopolysaccharide in Gram-negative bacteria.
  Evidence for the pathway: by sequence model
